N-end rule pathway II (prokaryotic) (MetaCyc pathway)

2 reactions in ModelSEED biochemistry, ordered through shared intermediates.

1. Charged-LEU-tRNAs + Proteins-With-N-Terminal-Asp <=> LEU-tRNAs + N-terminal-L-leucyl-L-aspartyl-Protein
  unnamed reaction, rxn43057; EC 2.3.2.29
2. Charged-LEU-tRNAs + L-Glutamyl-Peptides <=> LEU-tRNAs + N-terminal-L-leucyl-L-glutamyl-Protein
  unnamed reaction, rxn47841

Classes: Protein Modification; Macromolecule Modification; Metabolic Clusters